Organism: Citrobacter koseri (strain ATCC BAA-895 / CDC 4225-83 / SGSC4696)

Member: Thymidylate synthase, gene thyA (CKO_04194), UniProt A8AP42, EC 2.1.1.45
  dUMP + (6R)-5,10-methylene-5,6,7,8-tetrahydrofolate = 7,8-dihydrofolate + dTMP [RHEA:12104]
  Location: Cytoplasm
  Evidence for the pathway: by sequence model

Pathway: dTTP biosynthesis (pyrimidine metabolism) in Citrobacter koseri (strain ATCC BAA-895 / CDC 4225-83 / SGSC4696).
